# Sulfoglycolithocholate
KEGG compound C11301
Also called: Glycolithocholate 3-sulfate; Sulfolithocholylglycine

[Properties]
  Formula: C26H42NO7S
  Exact mass: 512.2682
  Mol weight: 512.68

[Reactions]
  3'-Phosphoadenylyl sulfate + Glycolithocholate <=> Adenosine 3',5'-bisphosphate + Sulfoglycolithocholate (R07287, EC 2.8.2.14)

[Classification]
  Lipids > ST  Sterol lipids > ST04 Bile acids and derivatives > ST0402 C26 bile acids, alcohols, and derivatives
  Lipids > ST  Sterol lipids > ST05 Steroid conjugates > ST0503 Glycine conjugates

[Cross-references]
  CAS: 15324-64-8
  PubChem: 13476
  ChEBI: 9347
  LIPIDMAPS: LMST05030004
  NIKKAJI: J682.197I
